Curated chemical-gene interactions, Comparative Toxicogenomics Database
Organism: Pimephales promelas

Interactions in context:
- [the compound co-treated with Venlafaxine Hydrochloride co-treated with Carbamazepine] results in increased expression of EFNA1 mRNA (PMID 22701549)
- [the compound co-treated with Venlafaxine Hydrochloride co-treated with Carbamazepine] results in increased expression of EFNA2 mRNA (PMID 22701549)
- [the compound co-treated with Venlafaxine Hydrochloride co-treated with Carbamazepine] results in increased expression of EFNA3 mRNA (PMID 22701549)
- [the compound co-treated with Venlafaxine Hydrochloride co-treated with Carbamazepine] results in increased expression of EFNA5 mRNA (PMID 22701549)
- [the compound co-treated with Venlafaxine Hydrochloride co-treated with Carbamazepine] results in increased expression of EFNB1 mRNA (PMID 22701549)
- [the compound co-treated with Venlafaxine Hydrochloride co-treated with Carbamazepine] results in increased expression of EFNB3 mRNA (PMID 22701549)
- [the compound co-treated with Venlafaxine Hydrochloride co-treated with Carbamazepine] results in decreased expression of HTR1A mRNA (PMID 22701549)
- [the compound co-treated with Venlafaxine Hydrochloride co-treated with Carbamazepine] results in decreased expression of HTR1B mRNA (PMID 22701549)
- [the compound co-treated with Venlafaxine Hydrochloride co-treated with Carbamazepine] results in decreased expression of HTR2C mRNA (PMID 22701549)
- [the compound co-treated with Venlafaxine Hydrochloride co-treated with Carbamazepine] results in decreased expression of HTR4 mRNA (PMID 22701549)
- [the compound co-treated with Venlafaxine Hydrochloride co-treated with Carbamazepine] results in decreased expression of HTR7 mRNA (PMID 22701549)
- [the compound co-treated with Venlafaxine Hydrochloride co-treated with Carbamazepine] results in decreased expression of PLXNA3 mRNA (PMID 22701549)
- [the compound co-treated with Venlafaxine Hydrochloride co-treated with Carbamazepine] results in decreased expression of PLXNB1 mRNA (PMID 22701549)
- [the compound co-treated with Venlafaxine Hydrochloride co-treated with Carbamazepine] results in decreased expression of PLXND1 mRNA (PMID 22701549)
- [the compound co-treated with Venlafaxine Hydrochloride co-treated with Carbamazepine] results in decreased expression of ROBO2 mRNA (PMID 22701549)
- [the compound co-treated with Venlafaxine Hydrochloride co-treated with Carbamazepine] results in decreased expression of SLC6A4 mRNA (PMID 22701549)

Compound: Fluoxetine (MeSH D005473)
